Pathway figure: Oligodendrocyte precursor cells transplantation protects blood–brain barrier in a mouse model of brain ischemia via Wnt/Beta-catenin signaling
Paper: Oligodendrocyte precursor cells transplantation protects blood–brain barrier in a mouse model of brain ischemia via Wnt/β-catenin signaling. Liping Wang, et al. Cell Death Dis. 2020 Jan;11(1):9. PMC6944692, Fig. 7
Text mining of the figure suggests these Homo sapiens genes: FZD5, FZD7, FZD9, FZD2, FZD3, FZD1, FZD4, FZD6, FZD8, FZD10, WNT7A

Caption: a In the normal condition, endothelial cells expressed tight junction proteins such as claudin-5 and occludin to keep the integrity of BBB. b The tight junction proteins were disrupted by oxidative stress and inflammation after stroke. c In the OPC therapy, transplanted OPCs released Wnt7a which acting on the corresponding receptor Fzd in the membrane of endothelial cells. Then Wnt/β-catenin pathway was activated and upregulated claudin-5.
